Possible Homo sapiens genes, matched automatically to the figure's text: SOST, AR, APC, CTNNB1, BCL9, RUNX2

Caption: The osteogenic Wnt/β-catenin pathway and its interplay with polyphenols. Accumulation of β-catenin in the cytosol and its nuclear translocation are favored by phenolic compounds, which thus exert stimulatory effects on bone formation. Conversely, polyphenols inhibit bone resorption, through decreasing RANKL expression and relieving SOST inhibitory action on Wnt receptor. SFRP secreted frizzled-related protein 1, WIF Wnt inhibitory factor 1, CRD cysteine rich domain, CK1 casein kinase 1. (1) Baicalein, myricetin, orientin, luteolin, curcumin, EGCG, resveratrol, phenolic acids
Paper: Molecular signaling mechanisms behind polyphenol-induced bone anabolism. Elisa Torre. Phytochem Rev. 2017;16(6):1183-1226. PMC5696504, F7
Pathway figure: Osteogenic Wnt/Beta-catenin pathway and its interplay with polyphenols
